A biochemical reaction

Equation:
Peregrinol diphosphate <=> (13R)-9,13-Epoxylabd-14-ene + Diphosphate

Compounds:
* Diphosphate (C00013, H4P2O7)
* Peregrinol diphosphate (C21658)
* (13R)-9,13-Epoxylabd-14-ene (C21720, C20H34O)

Substrate-product pairs:
* Peregrinol diphosphate / (13R)-9,13-Epoxylabd-14-ene (RC03503)

The reaction described above: peregrinol-diphosphate diphosphate-lyase [(13R)-9,13-epoxylabd-14-ene-forming]
KEGG reaction R11856

Enzymes:
* 9,13-epoxylabd-14-ene synthase (EC 4.2.3.189)

Cross-references:
* RHEA: 54515
